Ortholog: prosolanapyrone-II oxidase / prosolanapyrone-III cycloisomerase
KEGG ortholog K20550
Symbol: SOL5
EC: 1.1.3.42, 5.5.1.20

Functional classification
  KEGG Orthology (KO) > Not Included in Pathway or Brite > Unclassified: metabolism > Enzymes with EC numbers
  Enzymes > 1. Oxidoreductases > 1.1  Acting on the CH-OH group of donors > 1.1.3  With oxygen as acceptor > 1.1.3.42  prosolanapyrone-II oxidase
  Enzymes > 5. Isomerases > 5.5  Intramolecular lyases > 5.5.1  Intramolecular lyases (only sub-subclass identified to date) > 5.5.1.20  prosolanapyrone-III cycloisomerase

Cross-references
  COG: COG0277
  GO: 0033190

References
  Kasahara K et al. Solanapyrone synthase, a possible Diels-Alderase and iterative type I polyketide synthase encoded in a biosynthetic gene cluster from Alternaria solani. Chembiochem 11:1245-52 (2010) PMID:20486243
